Caption: DHA, dehydroxyacetone; DHAP, dihydroxyacetone phosphate. The pathway introduced was indicated with bold line, while the pathway deleted was indicated with dotted line.
Paper: Pathway engineering of Propionibacterium jensenii for improved production of propionic acid. Long Liu, et al. Sci Rep. 2016;6:19963. PMC4750426, F1
Pathway figure: Pathway engineering of Propionibacterium jensenii for improved production of propionic acid
